Mechanistic model of hub gene functions in breast cancer progression
A combined transcriptomic, epigenetic, and functional analysis identifies novel biomarkers in breast cancer. Mamdooh Gari, et al. Hereditas. 2026;163(NA). PMC12853850, F11

Mechanistic model of hub gene functions in breast cancer progression. Schematic pathway illustrating the regulatory roles of LEP, CD36, and PPARG in breast cancer

Text mining of the figure suggests these Homo sapiens genes: LEP, LEPR, CD36, STAT3, MTOR, PPARG
